ALMS1
Organism: Homo sapiens
Identifier: Q8TCU4
Protein name: Centrosome-associated protein ALMS1

Regulation collected from pathway and interaction resources:
- ATM (Serine-protein kinase ATM) acts on ALMS1 [SPIKE; PMID 17525332]
- AR (Androgen receptor) regulates transcription of ALMS1 [HTRIdb; PMID 20610535]

Intercellular roles and location: intracellular